heptadecanal (cpd32910) in ModelSEED biochemistry

formula C17H34O, charge 0, mass 254.455; SMILES CCCCCCCCCCCCCCCCC=O; InChIKey PIYDVAYKYBWPPY-UHFFFAOYSA-N

Synonyms: 1-heptadecanal; heptadecan-1-al; hexadecyl aldehyde; margaraldehyde; n-heptadecanal

MetaCyc CPD-14719; ChEBI 138631

Formed in:
- 2-hydroxyoctadecanoyl-CoA <=> Formyl-CoA + heptadecanal (rxn53845)
Consumed in:
- Formyl-CoA + heptadecanal => (R)-2-hydroxy-stearoyl-CoA (rxn56317)